Possible Homo sapiens genes, matched automatically to the figure's text: RFC1, ABCC4, ADA, ABCB1, ABCC3, ABCC2, GGH, FPGS, ATIC, GART, HLA-DRB1, CBS, MTHFR

Caption: Intracellular pathway of folate metabolism with highlighted critical pathways of methotrexate (MTX) entry, effect and efflux. Folate enters cell as methyl tetrahydrofolate (MTHF) through a folate carrier receptor system and is converted into tetrahydrofolate (THF). MTHF is the co-substrate for production of methionine (from homocysteine) and polyamines. Inside cell, folates as polyglutamates (PG) create an inter-convertible pool (ICP) which promotes several reactions with 1-carbon fragments wherein methyl and formyl groups are donated (primarily by serine to glycine) and this leads to various nucleic acid/nucleotide biosynthesis. All 1-carbon transfer reactions regenerate THF. The exception to the latter is production of dihdrofolate (DHF) from folate substrate while converting deoxyuridylate (dUMP) to dTMP. An important enzyme dihydrofolate reductase (DHFR) converts DHF to THF which is the essential active form of folate in the ICP. Several drugs, including MTX block DHFR to produce a relative state of intracellular folate deficiency while the tissues are rich in folates. MTX is a competitive inhibitor of DHFR and enters the cell through reduced folate carrier (RFC) active transport system. MTX forms PG intracellularly by the enzyme folylpolygluatamate synthase (FPGS); another enzyme gamma glutamyl hydrolase (GGH) reverses this process to cause MTX efflux from the cell. The PG forms retain MTX inside the cell as MTXPG and is responsible for its several effects besides inhibiting DHFR, (i) it inhibits thymidylate synthetase (TS) which converts deoxyuridylate (dUMP) to dTMP in the de novo pyrimidine pathway, (ii) though not a direct target of MTX, methylenetetrahydrofoate reductase (MTHFR) to an important enzyme in the folic acid pathway which is influenced by the MTX effects on the intracellular folate pool, (iii) it affects purine synthesis pathways by inhibiting 5-aminoimidazole-4-carboxamide ribonucleotide formyltranferase (ATIC) to cause intracellular accumulation of 5-aminoimidazole-4-carboxamide ribonucleotide (AICAR). AICAR inhibits adenosine deaminase (ADA) and AMP deaminase to cause intracellular accumulation of adenosine and related nucleotides which then get dephosphorylated to finally result in increased extracellular adenosine. Adenosine is a potent anti-inflammatory agent. Methionine synthase (MS) converts homocysteine (if excess can confer cardiac risk) to methionine required for several cellular DNA/RNA metabolism pathways. Serine hydroxymethyltransferase1 (SHMT1) operates on the DHF-THF pathway. ATP-binding cassette (ABC) family (7 distinct families A-G) of transporter proteins are responsible for MTX efflux from the cell. Multidrug resistant protein1 (MDR1), an active transporter system, is related to the ABC system in expelling several organic anions including MTX from the cell.
Paper: Profiling single nucleotide polymorphisms (SNPs) across intracellular folate metabolic pathway in healthy Indians. Yogita Ghodke, et al. Indian J Med Res. 2011 Mar;133(3):274-279. PMC3103151, F1
Pathway figure: Intracellular pathway of folate metabolism with highlighted critical pathways of methotrexate (MTX) entry, effect and efflux
